# GARIN1B
Organism: Homo sapiens
Identifier: Q96KD3
Protein name: Golgi-associated RAB2 interactor protein 1B

Regulation collected from pathway and interaction resources:
- AR (Androgen receptor) regulates transcription of GARIN1B [HTRIdb; PMID 20610535]

Intercellular roles and location: intracellular